Relations of Homo sapiens LMNTD1 in Comparative Toxicogenomics Database, through Pathway Commons

LMNTD1 is affected by Arsenic [PMID 25304211]; N(alpha)-methyl-L-tryptophan [PMID 31054353]; bisphenol A [PMID 28505145, 31601247]; calcitriol [PMID 16002434]; crocidolite asbestos [PMID 29523930]; levonorgestrel [PMID 19074003]; testosterone undecanoate [PMID 19074003].